Relations of Homo sapiens MIR6864 in Comparative Toxicogenomics Database, through Pathway Commons

MIR6864 is affected by aflatoxin B1 [PMID 30157460].